An enzyme

[Reaction]
* 4-pyridoxate + acceptor = 5-formyl-3-hydroxy-2-methylpyridine-4-carboxylate + reduced acceptor

[Reactions in KEGG]
* 4-Pyridoxate + Acceptor <=> 2-Methyl-3-hydroxy-5-formylpyridine-4-carboxylate + Reduced acceptor (R02993)

[Substrates]
* 4-pyridoxate; acceptor

[Products]
* 5-formyl-3-hydroxy-2-methylpyridine-4-carboxylate; reduced acceptor

[Pathways]
* Vitamin B6 metabolism (map00750)
* Microbial metabolism in diverse environments (map01120)

Name of this enzyme: 4-pyridoxic acid dehydrogenase
EC 1.1.99.42
Class: Oxidoreductases > Acting on the CH-OH group of donors > With unknown physiological acceptors
Systematic name: 4-pyridoxate:acceptor 5-oxidoreductase
Also called: mlr6792 (locus name)

[Comment]
* The enzyme, characterized from the bacteria Pseudomonas sp. MA-1 and Mesorhizobium loti, participates in the degradation of pyridoxine (vitamin B6). It is membrane bound and contains FAD. The enzyme has been assayed in vitro in the presence of the artificial electron acceptor dichloroindophenol (DCPIP).

[Orthologs]
* 4-pyridoxate dehydrogenase (K18611)

[History]
* EC 1.1.99.42 created 2018

[References]
* Yagi T et al. The bacterial oxidation of vitamin B6. 4-Pyridoxic acid dehydrogenase: a membrane-bound enzyme from Pseudomonas MA-1. J Biol Chem 258:9419-25 (1983) PMID:6348042
* Ge F et al. Gene identification and characterization of the pyridoxine degradative enzyme 4-pyridoxic acid dehydrogenase from the nitrogen-fixing symbiotic bacterium Mesorhizobium loti MAFF303099. J Biochem 143:603-9 (2008) PMID:18216065
